Pathway: D-alanine biosynthesis
Organism: Polaromonas sp. (strain JS666 / ATCC BAA-500)

Class: Amino-acid biosynthesis

Sub-pathway: D-alanine from L-alanine
Step 1 of 1: Alanine racemase, gene alr (Bpro_0193), UniProt Q12H34, EC 5.1.1.1
  L-alanine = D-alanine [RHEA:20249]
  Cofactors: pyridoxal 5'-phosphate
  Function: Catalyzes the interconversion of L-alanine and D-alanine. May also act on other amino acids.
  Evidence for the pathway: by sequence model
